An enzyme

Reaction
- (2S,3R)-2-hydroxy-3-(indol-3-yl)butanoate + NAD+ = (R)-3-(indol-3-yl)-2-oxobutanoate + NADH + H+

Reactions in KEGG
- (2S,3R)-2-Hydroxy-3-(indol-3-yl)butanoate + NAD+ <=> (R)-3-(Indol-3-yl)-2-oxobutyrate + NADH + H+ (R11336)

Substrates
- (2S,3R)-2-hydroxy-3-(indol-3-yl)butanoate; NAD+

Products
- (R)-3-(indol-3-yl)-2-oxobutanoate; NADH; H+

Name of this enzyme: beta-methylindole-3-pyruvate reductase
EC 1.1.1.397
Class: Oxidoreductases > Acting on the CH-OH group of donors > With NAD+ or NADP+ as acceptor
Systematic name: (2S,3R)-2-hydroxy-3-(indol-3-yl)butanoate:NAD+ oxidoreductase
Also called: ind2 (gene name)

Comment
- The enzyme, characterized from the bacterium Streptomyces griseus, participates in the biosynthesis of indolmycin, an antibacterial drug that inhibits the bacterial tryptophan---tRNA ligase (EC 6.1.1.2).

Orthologs
- beta-methylindole-3-pyruvate reductase (ind2, K20939)

History
- EC 1.1.1.397 created 2016

References
- Du YL et al. In vitro reconstitution of indolmycin biosynthesis reveals the molecular basis of oxazolinone assembly. Proc Natl Acad Sci U S A 112:2717-22 (2015) PMID:25730866
